# West syndrome
KEGG disease H01460
Also called: Infantile spasms
Category: Nervous system disease

West syndrome, or infantile spasms (IS), is an infantile epileptic encephalopathy characterized by at least two of the following features: (a) clusters of flexion or extension epileptic spasms, (b) interictal electroencephalographic pattern (hypsarrhythmia), and (c) intellectual or neurodevelopmental disabilities. Most cases present at peak age of onset between 3 and 7 months, with 90% of patients presenting in the first year. The etiology of West syndrome is varied, ranging from structural, metabolic, unknown etiologies or genetic causes. Approximately 50% of cases have a prenatal cause, which includes central nervous system malformations, intrauterine insults, neurocutaneous syndromes such as tuberous sclerosis complex (TSC), metabolic disorders, and genetic syndromes such as Down's syndrome. The treatment options are hormonal therapy (adrenocorticotropic hormone ACTH, glucocorticosteroids) or the GABA aminotransferase inhibitor vigabatrin.

[Genes]
- ARX (aristaless related homeobox)

[Drugs]
- Vigabatrin

[Parent group]
- Early infantile epileptic encephalopathy
- Symptomatic generalized epilepsies

[Classification]
- Human diseases in ICD-11 classification > 08 Diseases of the nervous system > Epilepsy or seizures > 8A62  Epileptic encephalopathies

[Cross-references]
- ICD-11: 8A62.0
- MeSH: D013036
- OMIM: 308350

[References]
- Galanopoulou AS and Moshe SL. Pathogenesis and new candidate treatments for infantile spasms and early life epileptic encephalopathies: A view from preclinical studies. Neurobiol Dis 79:135-49 (2015) doi:10.1016/j.nbd.2015.04.015
- Galanopoulou AS. Basic mechanisms of catastrophic epilepsy -- overview from animal models. Brain Dev 35:748-56 (2013) doi:10.1016/j.braindev.2012.12.005
- Chudomelova L et al. Modeling new therapies for infantile spasms. Epilepsia 51 Suppl 3:27-33 (2010) doi:10.1111/j.1528-1167.2010.02605.x
- Pellock JM et al. Infantile spasms: a U.S. consensus report. Epilepsia 51:2175-89 (2010) doi:10.1111/j.1528-1167.2010.02657.x
- Kato M et al. A longer polyalanine expansion mutation in the ARX gene causes early infantile epileptic encephalopathy with suppression-burst pattern (Ohtahara syndrome). Am J Hum Genet 81:361-6 (2007) doi:10.1086/518903
